MNXR131268: 2,6-dioxo-6-phenylhexa-3-enoate hydrolase

Reaction: (2E)-2-hydroxypenta-2,4-dienoate + 2-Dimethyl propanoic acid = 2-Hydroxy-6-oxo-6-tert-butyl-2,4-dienoate + H2O
Not balanced or not checked.
Compounds:
- (2E)-2-hydroxypenta-2,4-dienoate (MNXM1107795; chebi:60886), C5H5O3, charge -1, SMILES C=C/C=C(/O)C(=O)[O-]
- 2-Dimethyl propanoic acid (MNXM165907; sabiorkM:27645)
- 2-Hydroxy-6-oxo-6-tert-butyl-2,4-dienoate (MNXM165940; sabiorkM:27646)
- H2O (WATER; mnx:WATER), H2O, charge 0, SMILES [H]O[H]
EC numbers: 3.7.1.8 (2,6-dioxo-6-phenylhexa-3-enoate hydrolase)

The same reaction in each source database:
- SABIO-RK 12372: H2O + 2-Hydroxy-6-oxo-6-tert-butyl-2,4-dienoate = 2-Hydroxy-2,4-pentadienoate + 2-Dimethyl propanoic acid
